Type: protein
Organism: Homo sapiens

Targets:
1. [this protein] destabilizes XBP1 by binding. PMID 19941857
2. [this protein] is a component of 26S Proteasome (complex). PMID 29636472

Regulator: PSMA5
Identifier: P28066
Protein name: Proteasome subunit alpha type-5